Relations of Homo sapiens MIR3654 in Comparative Toxicogenomics Database, through Pathway Commons

MIR3654 is affected by paraquat [PMID 25314302]; sodium arsenite [PMID 28972549].